Text mining of the figure suggests these Homo sapiens genes: ABO, GLP1R, IRS1

Caption: (A) AβOs stimulate TNF-α signaling, which activates the JNK pathway and, possibly, PKR and IKK pathways. Activation of these stress-sensitive kinases, which can also be triggered by endoplasmic reticulum stress (), results in serine phosphorylation of IRS-1, blocking downstream insulin signaling. (B) Stimulation of insulin and GLP1 receptors blocks AβO-induced defects in insulin signaling. Binding of exendin-4 to GLP1 receptors and of insulin to IRs prevented activation of JNK, allowing physiological tyrosine phosphorylation of IRS-1 and stimulating downstream insulin signaling. In both panels, red arrows indicate inhibitory pathways and green arrows indicate stimulatory pathways of insulin signaling. I, insulin.
Paper: An anti-diabetes agent protects the mouse brain from defective insulin signaling caused by Alzheimer’s disease–associated Aβ oligomers. Theresa R. Bomfim, et al. J Clin Invest. 2012 Apr 2;122(4):1339-1353. PMC3314445, F9
Pathway figure: An anti-diabetes agent protects the mouse brain from defective insulin signaling caused by Alzheimer’s disease–associated AB oligomers
